Organism: Escherichia coli K-12 MG1655
Source: ECMDB

Reactions of these enzymes among the pathway's metabolites
1. Allantoic acid + Water + 2 Hydrogen Ion => Carbon dioxide + Ammonium + S-ureidoglycine; enzyme: Allantoate amidohydrolase (allC)
2. S-ureidoglycine + Water => Ammonium + (S)-Ureidoglycolic acid; enzyme: conserved protein (ylbA)
3. (S)-Ureidoglycolic acid => Urea + Glyoxylic acid; enzyme: Ureidoglycolate hydrolase (allA)
4. 2 Glyoxylic acid + Hydrogen Ion => Carbon dioxide + Tartronate semialdehyde; enzyme: Glyoxylate carboligase (gcl)
5. Tartronate semialdehyde + NADH + Hydrogen Ion => NAD + Glyceric acid; enzyme: 2-hydroxy-3-oxopropionate reductase_ (glxR)
6. Glyoxylic acid + Water + Acetyl-CoA => Coenzyme A + Hydrogen ion + L-Malic acid; enzyme: Malate synthase G (glcB)

Proteins
2-hydroxy-3-oxopropionate reductase_ (glxR, b0509, P77161); Allantoate amidohydrolase (allC, b0516, P77425); Allantoinase (allB, b0512, P77671); Cation/acetate symporter ActP (actP, ECDH10B_4257, B1XCV3); Glycerate kinase 2 (garK, b3124, P23524); Glycolate oxidase iron-sulfur subunit (glcF, b4467, P52074); Glycolate oxidase subunit glcD (glcD, b2979, P0AEP9); Glycolate oxidase subunit glcE (glcE, b4468, P52073); Glycolate permease glcA (glcA, b2975, Q46839); Glyoxylate carboligase (gcl, b0507, P0AEP7); Malate synthase G (glcB, b2976, P37330); Outer membrane protein N (ompN, b1377, P77747); Putative allantoin permease (ybbW, b0511, P75712); Ureidoglycolate hydrolase (allA, b0505, P77731); conserved protein (ylbA, b0515, P75713)

Metabolites
(S)-Ureidoglycolic acid; 3-Phosphoglycerate; ADP; Acetyl-CoA; Adenosine triphosphate; Allantoic acid; Allantoin; Ammonium; Carbon dioxide; Coenzyme A; Glyceric acid; Glycolic acid; Glyoxylic acid; Hydrogen ion; L-Malic acid; NAD; NADH; S-ureidoglycine; Tartronate semialdehyde; Urea; Water

Pathway: glycolate and glyoxylate degradation (PW000827)